Automatic matches of the figure's words to Homo sapiens gene names (unchecked): FER, STEAP3, NCOA4, SLC38A1, GLS, SLC1A5, KLHL27, GPX4, GSS
Automatic matches of the figure's words to Mus musculus gene names (unchecked): Fer, Steap3, Ncoa4, Slc38a1, Gls, oh, Slc1a5, pl, Ipp, Gpx4, Gss

Caption: The mechanisms of ferroptosis and its role in antioxidant systems. The mechanisms of ferroptosis include lipid peroxidation and iron loading. The essence of ferroptosis is lipid peroxidation induced by various oxidative stress stimuli, and lipid peroxidation is highly related to antioxidant systems. Several antioxidant systems have been implicated in regulating ferroptosis, including the System Xc-GSH-GPX4 pathway, transsulfuration pathway, mevalonate pathway, FSP1-CoQ10 pathway, DHODH-CoQH2 pathway, and GCH1-BH4 pathway. STEAP3, six-transmembrane epithelial antigen of prostate 3; DMT1, divalent metal transporter 1; TFR, transferrin receptor; TF, transferrin; FER, ferritin; IRPs, iron regulatory proteins; IRE, iron response element; FPN, ferroprotein; FTH, ferritin heavy chain; FTL, ferritin light chain; NCOA4, nuclear receptor coactivator 4; LIP, labile iron pool; GLS, glutaminase; HMG-CoA, 3-hydroxy-3-methylglutaryl-CoA; HMGR, HMG-CoA reductase; MVA, mevalonate; IPP, isopentenyl pyrophosphate; FSP1, ferroptosis inhibitory protein 1; CoQ10, coenzyme Q10; DHODH, dihydroorotate dehydrogenase; CoQH2, dihydroubiquione; GCH1, GTP cyclohydrolase-1; BH4, tetrahydrobiopterin; GSH, glutathione; GPX4, glutathione peroxidase 4; MAT, methionine adenosyl transferase; SAM, S-adenosyl methionine; SAH, S-adenosylhomocysteine; SAAH, S-adenosine homocysteine hydrolase; HCY, homocysteine; ROS, reactive oxygen species; GCL, glutamate cysteine ligase; GSS, glutathione synthase; PUFAs, polyunsaturated fatty acids; PL-OOH, lipid hydrogen peroxide; PL-OH, phospholipid hydroxide.
Paper: The critical role and molecular mechanisms of ferroptosis in antioxidant systems: a narrative review. Meng Liu, et al. Ann Transl Med. 2022 Mar;10(6):368. PMC9011221, F1
Pathway figure: Critical role and molecular mechanisms of ferroptosis in antioxidant systems: a narrative review
